MNXR133150: peptidyltransferase

Reaction: N-Formylmethionyl-tRNA(fMet) (MNXM163859) + puromycin (MNXM733828) = N-Formylmethionyl-puromycin (MNXM168560) + tRNA (MNXM91319)
Not balanced or not checked.
EC numbers: 2.3.2.12 (peptidyltransferase)

The same reaction in each source database:
- SABIO-RK 7046: N-Formylmethionyl-tRNA(fMet) + Puromycin = tRNA + N-Formylmethionyl-puromycin
